# Dextromethorphan NMDA Antagonism Action Pathway (SMP0125168)

Organism: Homo sapiens
Category: Metabolite Pathway / Drug Action

## Description
Dextromethorphan is a drug most commonly used as a cough suppressant present in many over the counter cough medication. Coughing is activated in the cough center of the brain, which is located in the medulla oblongata, What receptors are targeted by Dextromethorphan is known, but the exact mechanism is unknown. Its metabolite dextrorphan acts in a very similar way. Dextromethorphan inhibits NMDA receptors, nicotinic acetylcholine receptors, and sigma-1 receptors. Dextromethorphan is an agonist of NMDA and sigma-1 receptors. It is an antagonist of neuronal acetylcholine receptors, especially the α3/β4 nicotinic receptors. Glutamate is synthesized from glutamine in either the neuron or glial cells nearby. It is stored as glutamine in the glial cells until it is required. Once released it normally activates glutamate NMDA receptors, however, Dextromethorphan binds to NMDA receptors subunit 3A and prevents glutamate from binding to the NDMA receptor on the epsilon-2 subunit. This prevents the calcium channel from opening and allowing calcium into to the post-synaptic neuron. With calcium unable to enter the neuron, the neuron cannot depolarize which stops the signal or makes it much more difficult to get a signal through the neurons.This receptor is likely located in the cough center of the brain which is mostly unknown beyond being somewhere in the medulla oblongata. Sigma-1 receptors have a high affinity for binding to synthetic compounds such as Dextromethorphan. Sigma-1 receptors do not seem to have any role in preventing coughing. They are present in the endoplasmic reticulum of central nervous system neurons, where they regulate calcium and potassium, but the reason for that is not well understood. The side-effects Dextromethorphan causes because of its affinity for Sigma-1 receptors are not much better understand than the effects it has on coughing.

## Proteins
Glutamate [NMDA] receptor subunit epsilon-1 (GRIN2A, Q12879); Glutamate [NMDA] receptor subunit epsilon-2 (GRIN2B, Q13224); Glutamate [NMDA] receptor subunit 3A (GRIN3A, Q8TCU5); Vesicular glutamate transporter 3 (SLC17A8, Q8NDX2); Voltage-dependent P/Q-type calcium channel subunit alpha-1A (CACNA1A, O00555); Glutaminase kidney isoform, mitochondrial (GLS, O94925)

## Compounds and other labels in the diagram
Ammonia; Calcium; Dextromethorphan; Ethanol; L-Glutamic acid; L-Glutamine; Water

## References
PMID 17139284, PMID 17016423, PMID 10869398, PMID 10064839, PMID 2897648, PMID 29126136, PMID 21499247, PMID 23933819, PMID 24504326, PMID 25864721, PMID 8406025, PMID 7679115, PMID 9037519